MNXR158237: 6-hydroxymethyl-7,8-dihydropterin synthase

Reaction: 7,8-dihydroneopterin 3'-triphosphate (MNXM1369355) + H2O (WATER) = 2 H(+) (MNXM1) + acetate (MNXM26) + triphosphate (MNXM332) + 6-hydroxymethyl-7,8-dihydropterin (MNXM728662)
Mass and charge balanced.
Compounds:
- 7,8-dihydroneopterin 3'-triphosphate (MNXM1369355; chebi:58462), C9H12N5O13P3, charge -4, SMILES NC1=NC2=C(N=C([C@H](O)[C@H](O)COP(=O)([O-])OP(=O)([O-])OP(=O)([O-])[O-])CN2)C(=O)N1
- H2O (WATER; mnx:WATER), H2O, charge 0, SMILES [H]O[H]
- H(+) (MNXM1; mnx:PROTON), H, charge 1, SMILES [H+]
- acetate (MNXM26; chebi:30089), C2H3O2, charge -1, SMILES CC(=O)[O-]
- triphosphate (MNXM332; chebi:18036), O10P3, charge -5, SMILES O=P([O-])([O-])OP(=O)([O-])OP(=O)([O-])[O-]
- 6-hydroxymethyl-7,8-dihydropterin (MNXM728662; chebi:44841), C7H9N5O2, charge 0, SMILES NC1=NC2=C(N=C(CO)CN2)C(=O)N1

The same reaction in each source database:
- BiGG HMDHPS_c (6-hydroxymethyl-7,8-dihydropterin synthase): 6-hydroxymethyl dihydropterin + Acetate + H+ + Inorganic triphosphate = 2-Amino-4-hydroxy-6-(erythro-1,2,3-trihydroxypropyl)dihydropteridine triphosphate + H2O H2O
